nonachlor
Rattus norvegicus, Comparative Toxicogenomics Database, MeSH C001870

Nonachlor results in increased expression of protein:
- Fasn (PMID 29964320)

Interactions in context:
- [Polychlorinated Biphenyls co-treated with Dichlorodiphenyl Dichloroethylene co-treated with Dichlorodiphenyldichloroethane co-treated with DDT co-treated with Chlordan co-treated with nonachlor] inhibits the reaction [Fish Oils results in increased expression of CAT mRNA] (PMID 28659405)
- [Polychlorinated Biphenyls co-treated with Dichlorodiphenyl Dichloroethylene co-treated with Dichlorodiphenyldichloroethane co-treated with DDT co-treated with Chlordan co-treated with nonachlor] inhibits the reaction [Fish Oils results in increased expression of SOD1 mRNA] (PMID 28659405)

Effects on cell and tissue processes:
- nonachlor promotes the reaction [INS protein results in increased cellular lipid biosynthetic process], in Liver, Hepatocytes, Cells, Cultured (PMID 29964320)
- [Polychlorinated Biphenyls co-treated with Dichlorodiphenyl Dichloroethylene co-treated with Dichlorodiphenyldichloroethane co-treated with DDT co-treated with Chlordan co-treated with nonachlor] inhibits the reaction [[Fish Oils results in decreased DNA modification] which results in decreased abundance of 8-Hydroxy-2'-Deoxyguanosine], in Serum (PMID 28659405)
- nonachlor results in increased negative regulation of fatty acid oxidation, in Liver, Hepatocytes, Cells, Cultured (PMID 29964320)
- nonachlor promotes the reaction [Oleic Acid results in increased negative regulation of triglyceride transport], in Liver, Hepatocytes, Cells, Cultured (PMID 29964320)
- nonachlor promotes the reaction [[Oleic Acid results in increased negative regulation of triglyceride transport] which results in increased secretion of Triglycerides], in Liver, Hepatocytes, Cells, Cultured (PMID 29964320)
- [Polychlorinated Biphenyls co-treated with Dichlorodiphenyl Dichloroethylene co-treated with Dichlorodiphenyldichloroethane co-treated with DDT co-treated with Chlordan co-treated with nonachlor] inhibits the reaction [Fish Oils results in decreased positive regulation of epithelial cell proliferation], in Colon, Intestinal Mucosa (PMID 28659405)
- nonachlor results in increased positive regulation of sequestering of triglyceride, in Liver, Hepatocytes, Cells, Cultured (PMID 29964320)
- [Polychlorinated Biphenyls co-treated with Dichlorodiphenyl Dichloroethylene co-treated with Dichlorodiphenyldichloroethane co-treated with DDT co-treated with Chlordan co-treated with nonachlor] results in decreased response to lipid, in Colon, Intestinal Mucosa (PMID 28659405)
- [[Polychlorinated Biphenyls co-treated with Dichlorodiphenyl Dichloroethylene co-treated with Dichlorodiphenyldichloroethane co-treated with DDT co-treated with Chlordan co-treated with nonachlor] results in decreased response to lipid] which results in decreased susceptibility to Fish Oils, in Colon, Intestinal Mucosa (PMID 28659405)
